Cardioprotective effects of arjunolic acid in LPS-stimulated H9C2 and C2C12 myotubes via the My88-dependent TLR4 signaling pathway
Cardioprotective effects of arjunolic acid in LPS-stimulated H9C2 and C2C12 myotubes via the My88-dependent TLR4 signaling pathway. Md Mahmudul Hasan, et al. Pharm Biol. 2023;61(1):1135-1151. PMC10375937, F1

MyD88-dependent TLR4 downstream signaling pathway stimulated upon the presence of LPS (the figure adopted by inkscape software).

Candidate Homo sapiens genes, from OCR of the figure and alias matching: TLR4, MYD88, IRAK4, TRAF6
